Caption: Given that the aforementioned mouse models all possess wild-type p53 capable of inducing both apoptosis and senescence, it remained unclear how dysfunctional telomeres limit neoplastic growth in vivo. While apoptosis clearly has a tumor suppressive role in vivo, until recently it was not clear whether p53-dependent replicative senescence plays a role in tumor suppression in vivo. Several reasons account for why replicative senescence was not initially recognized as a tumor suppressor mechanism in vivo. First, since the laboratory mice normally possess very long telomeres, it was not even clear whether a replicative senescence mechanism exists in mice. Second, compared to apoptosis, it is relatively difficult to reliably detect the presence of senescence cells in vivo. Until recently, only the SA-β-galactosidase assay was available to mark senescent cells. However, there now exist several promising markers to detect both senescent mouse and human cells in vivo-. Two recent studies specifically examined the role of telomere-induced replicative senescence as a mechanism of tumor suppression in the telomerase knockout mice (). The first study looked at lymphoma development in the context of telomere dysfunction using the established Eμ-myc transgenic model for Burkett’s lymphoma. Tumorigenesis was markedly reduced in late generation mTerc−/−, Eμ-myc cohort: while wild type mice and early generation mTerc−/−, Eμ-myc mice developed B-cell lymphoma by 200 days, only 25% of mTerc−/−, Eμ-myc mice possessing dysfunctional telomeres succumbed to this cancer. Examination of tumors from late generation mice revealed increased end-to-end chromosomal fusion and non-reciprocal translocations, hallmarks of genomic instability due to telomere dysfunction. To examine the role of p53-dependent apoptosis in mediating tumor suppression, the anti-apoptotic gene Bcl-2 was overexpressed in hematopoietic stem cells harvested from mTerc−/− mice with dysfunctional telomeres. If p53-dependent apoptosis is the main driver of tumor suppression in the setting of telomere dysfunction, then its elimination by Bcl-2 overexpression should result in rapid development of lymphoma when transplanted into lethally irradiated recipients. Indeed, reconstitution of Bcl-2 expressing stem cells derived from wild type and G1 mTerc−/−, Eμ-myc bone marrows resulted in palpable tumors within 6 weeks post-transplantation. However, transplantation of G5/6 mTerc−/−, Eμ-myc, Bcl-2 bone marrow failed to produce any tumors 100 days post-transplantation. Examination of lymph nodes from these mice revealed the presence of small encapsulated tumors with a 3-fold decrease in mitotic index and positive staining for senescent markers SA-β-Gal, p16 and p15. These results suggest that dysfunctional telomeres could activate a cellular senescence pathway to suppress tumorigenesis in the absence of apoptosis to suppress tumorigenesis, while this pathway was not elicited in the tumors with competent telomeres.
Paper: Telomere dysfunction and Tumor Suppression-the Senescence Connection. Yibin Deng, et al. Nat Rev Cancer. ;8(6):450-458. PMC3688269, F3
Pathway figure: Given that the aforementioned mouse models all possess wild-type p53 capable of inducing both apoptosis and senescence, it remained unclear how dysfunctional telomeres limit neoplastic growth in vivo
